# Pimeloyl-[acyl-carrier protein]
KEGG compound C19845
Also called: Pimeloyl-[acp]; Pimelyl-[acyl-carrier protein]; Pimelyl-[acp]; 7-Hydroxy-7-oxoheptanoyl-[acyl-carrier protein]

[Properties]
- Formula: C7H11O3SR

[Reactions]
- Pimeloyl-[acyl-carrier protein] methyl ester + H2O <=> Pimeloyl-[acyl-carrier protein] + Methanol (R09725, EC 3.1.1.85)
- Long-chain acyl-[acyl-carrier protein] + 2 Reduced flavodoxin + 3 Oxygen <=> Pimeloyl-[acyl-carrier protein] + n-Alkanal + 2 Oxidized flavodoxin + 3 H2O (R10123, EC 1.14.14.46)
- Pimeloyl-[acyl-carrier protein] + L-Alanine <=> 8-Amino-7-oxononanoate + Acyl-carrier protein + CO2 (R10124, EC 2.3.1.47)

[Pathways]
- Biotin metabolism (map00780)
- Metabolic pathways (map01100)
- Biosynthesis of cofactors (map01240)

[Modules]
- Biotin biosynthesis, pimeloyl-ACP/CoA => biotin (M00123)
- Pimeloyl-ACP biosynthesis, BioC-BioH pathway, malonyl-ACP => pimeloyl-ACP (M00572)
- Biotin biosynthesis, BioI pathway, long-chain-acyl-ACP => pimeloyl-ACP => biotin (M00573)
- Biotin biosynthesis, BioU pathway, pimeloyl-ACP/CoA => biotin (M00950)

[Cross-references]
- PubChem: 135626312
